Organism: Cereibacter sphaeroides (strain ATCC 17029 / ATH 2.4.9) (Rhodobacter sphaeroides)

Sub-pathway: dimethylallyl diphosphate from (2E)-4-hydroxy-3-methylbutenyl diphosphate
Step 1 of 1: 4-hydroxy-3-methylbut-2-enyl diphosphate reductase, gene ispH (Rsph17029_0299), UniProt A3PGE9, EC 1.17.7.4
  isopentenyl diphosphate + 2 oxidized [2Fe-2S]-[ferredoxin] + H2O = (2E)-4-hydroxy-3-methylbut-2-enyl diphosphate + 2 reduced [2Fe-2S]-[ferredoxin] + 2 H(+) [RHEA:24488]
  dimethylallyl diphosphate + 2 oxidized [2Fe-2S]-[ferredoxin] + H2O = (2E)-4-hydroxy-3-methylbut-2-enyl diphosphate + 2 reduced [2Fe-2S]-[ferredoxin] + 2 H(+) [RHEA:24825]
  Cofactors: [4Fe-4S] cluster
  Evidence for the pathway: by sequence model

Sub-pathway: dimethylallyl diphosphate from isopentenyl diphosphate
Step 1 of 1: Isopentenyl-diphosphate Delta-isomerase, gene idi (Rsph17029_1919), UniProt A3PL07, EC 5.3.3.2
  isopentenyl diphosphate = dimethylallyl diphosphate [RHEA:23284]
  Cofactors: Mg(2+), Mn(2+)
  Location: Cytoplasm
  Function: Catalyzes the 1,3-allylic rearrangement of the homoallylic substrate isopentenyl (IPP) to its highly electrophilic allylic isomer, dimethylallyl diphosphate (DMAPP).
  Evidence for the pathway: by sequence model

Pathway: dimethylallyl diphosphate biosynthesis (isoprenoid biosynthesis) in Cereibacter sphaeroides (strain ATCC 17029 / ATH 2.4.9) (Rhodobacter sphaeroides).
